The kynurenine pathway
The Kynurenine Pathway is Differentially Activated in Children with Lyme Disease and Tick-Borne Encephalitis. Ronny Wickström, et al. Microorganisms. 2021 Feb;9(2):322. PMC7913947, F1

Schematic overview of the kynurenine pathway. The first and rate-limiting step is catalyzed by indoleamine 2,3-dioxygenase (IDO1 and 2) or by tryptophan 2,3-dioxygenase (TDO2) that transform tryptophan to N-formyl kynurenine. The second enzyme in the pathway kynurenine formamidase produces L-kynurenine that could enter different possible branches, depending on cell-type or environmental context, to form various metabolites such as kynurenic acid (KYNA) by kynurenine aminotransferases (KAT I-IV) or quinolinic acid via kynurenine mono oxidase (KMO). Pathways represented by interrupted arrows involve several metabolites and enzymatic reactions.

Text mining of the figure suggests these Homo sapiens genes: MT-TA, KMO, QPRT
